ALPK1 signaling pathway

Organism: Homo sapiens
Source: Reactome R-HSA-9645460; GO: cytoplasmic pattern recognition receptor signaling pathway (GO:0002753)

Parent pathway: Innate Immune System

Immune recognition of pathogen-associated molecular patterns (PAMPs) by pattern recognition receptors (PRR) often activates proinflammatory nuclear factor kappa B (NF-κB) signalling. Lipopolysaccharide (LPS) is a well-known PAMP produced by gram-negative bacteria. LPS is recognized by toll like receptor 4 (TLR4) and is a strong activator of NF-κB inflammatory responses (Akashi S et al. 2003). LPS is also recognized in the cytosol by mouse caspase-11 and related human caspase-4 and caspase-5, which stimulate pyroptosis, a proinflammatory form of cell death (Kayagaki N et al. 2011; Shi J et al. 2015). Key metabolic intermediates in LPS biosynthesis, d-glycero-β-d-manno-heptose 1,7-bisphosphate (HBP) and ADP L-glycero-β-d-manno-heptose (ADP-heptose) were reported to activate the NF-κB pathway and trigger the innate immune responses (Milivojevic M et al. 2017; Zimmermann S et al. 2017; Zhou P et al. 2018; García-Weber D; 2018). ADP-heptose but not HBP can enter host cells autonomously (Zhou P et al. 2018). During infection, ADP-heptose or HBP translocate into the host cytosol where their presence is sensed by alpha-protein kinase 1 (ALPK1) (Zimmermann S et al. 2017; Zhou P et al. 2018). ADP-heptose directly binds and activates ALPK1 (Garcia-Weber D et al. 2018; Zhou P et al. 2018); instead, HBP is converted by host-derived adenylyltransferases, such as nicotinamide nucleotide adenylyltransferases, to ADP-heptose 7-P, a substrate which can then activate ALPK1 (Zhou P et al. 2018). The ADP-heptose binding to ALPK1 is thought to trigger conformational changes and stimulate the kinase domain of ALPK1 (Zhou P et al. 2018). ALPK1 kinase activity in turn leads to the phosphorylation-dependent oligomerization of the tumor necrosis factor (TNF-α) receptor–associated factor (TRAF)–interacting protein with the forkhead-associated domain (TIFA) (Zimmermann S et al. 2017; Zhou P et al. 2018). This process activates TRAF6 oligomerization and ubiquitination, and the recruitment of transforming growth factor β-activated kinase 1 (TAK1)-binding protein 2 (TAB2), a component of the TAK1 (MAP3K7) complex (Ea CK et al. 2004; Gaudet RG et al. 2017). This TIFA oligomer signaling platform was given the term: TIFAsome. TIFAsome-activated TAK1 induces NF-κB nuclear translocation and proinflammatory gene expression. The ALPK1-TIFA signaling pathway has been identified in human embryonic kidney cells, intestinal epithelial cells, gastric cells and cervical cancer cells (Gaudet RG et al. 2015, 2017; Stein SC et al. 2017; Gall A et al. 2017; Zimmermann S et al. 2017; Milivojevic M et al. 2017; Zhou P et al. 2018). In vivo studies demonstrate that ADP-heptose and Burkholderia cenocepacia trigger massive inflammatory responses with increased production of several NF-κB-dependent cytokines and chemokines in wild type (WT), but not in Alpk1-/- mice (Zhou P et al. 2018).
This Reactome module describes ALPK1 as a cytosolic innate immune receptor for bacterial ADP-heptose.
References, PMID: 26068852, 28514661, 22002608, 30111836, 25119034, 30684847, 15492226, 14517279, 28811347, 28715499, 28877472, 30455202, 28222186

Steps in order:

Step 1. ALPK1 binds ADP-heptose
A transposon mutagenesis study of 21,000 mutants induced in the Gram-negative bacterium Yersinia pseudotuberculosis (Y. pseudotuberculosis) revealed that a bacterial transposon carrying a hldE mutation had an impaired ability to induce activation of the nuclear factor kappa B (NF-κB) pathway in the human embryonic kidney 293T cell line (HEK293T) (Zhou P et al. 2018). The gene hldE is essential for the biosynthesis of ADP L-glycero-β-d-manno-heptose (ADP-heptose), a bacterial metabolic intermediate in lipopolysaccharide (LPS) biosynthesis, which is present in all Gram-negative and some Gram-positive bacteria (Tang W et a. 2018). Moreover, deletion of related genes required for the biosynthesis of the ADP-heptose-related metabolite, d-glycero-β-d-manno-heptose 1,7-bisphosphate (HBP), prevented activation of NF-κB by Y. pseudotuberculosis (Zhou P et al. 2018). Further, synthetic ADP-heptose but not HBP, when added to the
extracellular space, induced NF-κB activation and interleukin 8 (IL8 or CXCL8) secretion in HEK293T cells (Zhou P et al. 2018). A fluorescence-activated cell sorting (FACS)-based, genome-wide CRISPR-Cas9 screen on a HEK293T NF-κB reporter cell line identified alpha protein kinase 1 (ALPK1), tumor necrosis factor (TNF-α) receptor-associated factor (TRAF)-interacting protein with the forkhead-associated domain (TIFA) and TRAF6 as mediators of NF-kB activation induced by ADP-heptose or Y. pseudotuberculosis (Zhou P et al. 2018). ALPK1-/- or TIFA-/- HEK293T cells showed abolished NF-κB activation and cytokine expression. Defective NF-κB activation in ADP-heptose-treated ALPK1-/- HEK293T cells was restored by wild-type ALPK1 but not by its kinase-inactive K1067M mutant (Zhou P et al. 2018). Moreover, ADP-heptose stimulated coimmunoprecipitation of TIFA with ALPK1 (Zhou P et al. 2018). Further, ALPK1 kinase activity was required for ADP-heptose-induced phosphorylation of TIFA in HEK293T cells, thus indicating that ALPK1 acts upstream of TIFA (Zhou P et al. 2018). Similarly, ADP‐heptose sensing was ALPK1‐dependent during S. flexneri infection (Garcia-Weber D et al. 2018). These findings are supported by studies showing that cytosolic HBP, found in the bacteria Neisseria meningitidis, Shigella flexneri, Salmonella enterica serovar Typhimurium and Helicobacter pylori (H. pylori), induced activation of ALPK1-TIFA-dependent NF-κB signaling in host cells (Zimmermann S et al. 2017; Milivojevic M et al. 2017; Gaudet RG et al. 2017). In addition, HBP failed to directly activate ALPK1 (Garcia-Weber D et al. 2018; Zhou P et al. 2018); instead, HBP is converted by host-derived adenylyltransferases, such as nicotinamide nucleotide adenylyltransferases, to ADP-heptose 7-P, a substrate which activates ALPK1 and the downstream NF-κB response (Zhou P et al. 2018). ALPK1 contains a kinase domain (KD) and an α-helical domain linked by an unstructured region (Zhou P et al. 2018). Co-expression of the N-terminal domain (NTD) and KD of ALPK1 (ALPK1-NTD (1–473) and ALPK1-KD (959–1244), respectively) in HEK293T cells was sufficient to allow ADP-heptose or Y. pseudotuberculosis to induce activation of NF-κB and phosphorylation of TIFA (Zhou P et al. 2018). High-performance liquid chromatography (HPLC)- mass spectrometry (MS) fractionation of small-molecule extracts from His6–ALPK1-NTD purified from wild-type E. coli coupled with anti-pT9-TIFA immunoblotting and NF-κB luciferase reporter assays in HEK293T identified one active fraction that contained the presumed ADP-heptose ion. Direct binding of E. coli ΔhldE-derived apo-ALPK1-(NTD+KD) complex to ADP-heptose was detected by BioLayer Interferometry (BLI) assay in vitro (Zhou P et al. 2018). The structural studies revealed that a narrow pocket in ALPK1-NTD directly binds ADP-heptose (Zhou P et al. 2018). The ADP-heptose-binding residues are conserved in ALPK1 of other vertebrates. Introducing several mutations in respective residues at the NTD of ALPK1 impaired the ability of ALPK1 to activate NF-κB in response to ADP-heptose (Zhou P et al. 2018). The ADP-heptose binding to ALPK1 is thought to trigger conformational changes and stimulate the kinase domain of ALPK1 to phosphorylate and further activate TIFA, which eventually trigger activation of the downstream NF-κB pathway (Zhou P et al. 2018). Many Gram-negative bacteria induce host cytokine expression in a type III secretion system (T3SS)-dependent manner. T3SS of Y. pseudotuberculosis was required for ADP-heptose induced activation of NF-κB signaling, indicating that a bacterial injection system mediated ADP-heptose translocation to induce activation of ALPK1 upon Y. pseudotuberculosis infection (Zhou P et al. 2018). However, sensing of ADP-heptose by ALPK1 is not just limited to bacteria with T3SS. Burkholderia cenocepacia, enterotoxigenic E. coli, and diffuse-adhering E. coli, also stimulated NF-κB activation through the ALPK1-TIFA axis in an hldE-dependent manner in HEK293T cells (Zhou P et al. 2018). Further, TIFAsome formation and NF-kB activation could be triggered by H. pylori’s component secreted in a type IV secretion system (T4SS)-dependent fashion (Zimmermann S et al. 2017; Stein SC et al. 2017). Animal studies indicate that injection of ADP-heptose induced massive neutrophil recruitment with increased production of several NF-κB-dependent cytokines and chemokines in wild type (WT), but not in Alpk1-/- mice. On infection with B. cenocepacia, which triggers lung inflammation in WT, but not Alpk1-/- mice showed increased expression of NF-κB-dependent cytokines and chemokines in the lungs, which led to higher bacterial load in the lungs of Alpk-/-, but not WT, mice (Zhou P et al. 2018). Thus, in vitro and in vivo studies identified ADP-heptose as a bona fide bacterial immunomodulator which is sensed by cytosolic innate immune receptor ALPK1.
Inputs: ALPK1 + ADP-heptose
Outputs: ALPK1:ADP heptose
Location: cytosol
Where:
  ADP-heptose = ADP-L-glycero-D-manno-heptose
  ALPK1:ADP heptose = complex of ALPK1, ADP-heptose
References, PMID: 26068852, 28715499, 30455202, 28222186, 28877472, 30111836, 29483275
Followed by: step 2

Step 2. ALPK1:ADP-heptose binds TIFA
A fluorescence-activated cell sorting (FACS)-based, genome-wide CRISPR-Cas9 screen on a HEK293T NF-κB reporter cell line identified alpha protein kinase 1 (ALPK1), tumor necrosis factor (TNF-α) receptor–associated factor (TRAF)–interacting protein with the forkhead-associated domain (TIFA) and TRAF6 as mediators of NF-kB activation induced by bacterial ADP L-glycero-β-d-manno-heptose (ADP-heptose) or by Yersinia pseudotuberculosis (Zhou P et al. 2018). ADP-heptose is metabolic intermediate in the lipopolysaccharide (LPS) biosynthesis, which is present in all Gram-negative and some Gram-positive bacteria (Tang W et al. 2018). ADP-heptose stimulated coimmunoprecipitation of TIFA with ALPK1 and TRAF6 (Zhou P et al. 2018). Deletion of ALPK1 or TIFA abolished ADP-heptose-induced NF-κB activation and cytokine expression in HEK293T cells. Defective NF-κB activation in ADP-heptose-treated TIFA-/- HEK293T cells was restored by wild-type TIFA but not by a T9A mutant (Zhou P et al. 2018). Further, ALPK1 kinase activity was required for ADP-heptose-induced phosphorylation of TIFA in HEK293T cells, thus indicating that ALPK1 acts upstream of TIFA (Zhou P et al. 2018). Similarly, ADP‐heptose sensing and TIFA oligomerization was ALPK1‐dependent during Shigella flexneri infection (Garcia-Weber D et al. 2018). These findings are supported by studies showing that d-glycero-β-d-manno-heptose 1,7-bisphosphate (HBP), another intermediate of the LPS biosynthesis pathway, induced activation of ALPK1-TIFA-dependent NF-κB signaling in host cells upon Neisseria meningitidis, Shigella flexneri, Salmonella enterica serovar Typhimurium or Helicobacter pylori (H. pylori) infections (Zimmermann S et al. 2017; Milivojevic M et al. 2017; Gaudet RG et al. 2017). It is important to note that HBP is converted by host-derived adenylyltransferases, such as nicotinamide nucleotide adenylyltransferase, to ADP-heptose 7-P, a substrate which can then activate ALPK1 and the downstream NF-κB response (Zhou P et al. 2018).
Inputs: ALPK1:ADP heptose + TIFA:TIFA
Outputs: ALPK1:ADP-heptose:TIFA dimer
Location: cytosol
Where:
  TIFA:TIFA = complex of 2 TIFA
  ALPK1:ADP-heptose:TIFA dimer = complex of ALPK1:ADP heptose, TIFA:TIFA
References, PMID: 26068852, 30455202, 28222186, 28877472, 30111836, 29483275
Followed by: step 3

Step 3. ALPK1 phosphorylates TIFA
TRAF-interacting protein with a forkhead-associated (FHA) domain (TIFA) was reported to trigger NF-kappa B mediated inflammatory responses to Helicobacter pylori, Shigella flexneri, Yersinia pseudotuberculosis infections (Gall A et al. 2017; Milivojevic M et al. 2017; Gaudet RG et al. 2017; García‐Weber D et al. 2018; Zhou P et al. 2018). During infection, ADP-heptose-activated alpha protein kinase 1 (ALPK1) binds and phosphorylates TIFA at threonine 9 (T9) (Zhou P et al. 2018). Defective NF-κB activation in TIFA -/- human embryonic kidney 293T (HEK293T) cells was restored by wild-type TIFA but not by the non-phosphorylatable T9A TIFA variant upon H. pylori, S. flexneri, Y. pseudotuberculosis infections (Zimmermann S et al. 2017; Gaudet RG et al. 2017; Zhou P et al. 2018). Moreover, T9A TIFA variant was unable to oligomerize preventing the S. flexneri- induced formation of the TIFA:TRAF6:TAK1-Ub complex in TIFA -/- HEK293T cells (Gaudet RG et al. 2015, 2017). Unphosphorylated TIFA is thought to exist as an intrinsic dimer in solution (Huang CC et al. 2012). When T9 is phosphorylated, this is recognized by the FHA domain of other TIFA dimers leading to its oligomerization (Huang CC et al. 2012). Oligomerized TIFA promotes activation of an innate immune response by inducing the oligomerization and polyubiquitination of TRAF6, which leads to the activation of TAK1 (MAP3K7) and IKK (Ea CK et al. 2004).
Inputs: 2 ATP + ALPK1:ADP-heptose:TIFA dimer
Outputs: 2 ADP + ALPK1:ADP-heptose:p-T9-TIFA dimer
Location: cytosol
Catalysed by: ALPK1:ADP-heptose:TIFA dimer, protein serine/threonine kinase activity (active unit: ALPK1) (EC 2.7.11.-)
Where:
  ALPK1:ADP-heptose:p-T9-TIFA dimer = complex of p-T9-TIFA:p-T9-TIFA, ALPK1:ADP heptose
  p-T9-TIFA:p-T9-TIFA = complex of 2 p-T9-TIFA
  p-T9-TIFA: with O-phospho-L-threonine at 9
References, PMID: 15492226, 26068852, 28514661, 28811347, 22566686, 30455202, 28222186, 28877472, 30111836
Followed by: step 4

Step 4. TIFA oligomerization
TRAF-interacting protein with a forkhead-associated (FHA) domain (TIFA) was reported to induce NF-kappa B mediated inflammatory responses to Helicobacter pylori, Shigella flexneri, Yersinia pseudotuberculosis and other infections in various human cells (Gall A et al. 2017; Milivojevic M et al. 2017; Gaudet RG et al. 2017; García‐Weber D et al. 2018; Zhou P et al. 2018). During infection, alpha protein kinase 1 (ALPK1) phosphorylates TIFA at threonine 9 (T9) (Zimmerman S et al. 2017; Milivojevic M et al. 2017; Zhou P et al. 2018). Unphosphorylated TIFA is thought to exist as an intrinsic dimer in solution (Huang CC et al. 2012). When T9 is phosphorylated, this is recognized by the FHA domain of other TIFA dimers leading to TIFA self-oligomerization (Huang CC et al. 2012). FHA domain is the only signaling domain that recognizes phosphothreonine (pT) specifically (Hammet A et al. 2003). T9A TIFA variant was unable to oligomerize preventing the S. flexneri- induced formation of the TIFA:TRAF6:TAK1-Ub complex in TIFA -/- HEK293T cells (Gaudet RG et al. 2015, 2017). Structural studies of the truncated TIFA in complex with its T9 phosphorylated N-terminal peptide (1-15) confirmed that the pT9–FHA domain interaction can occur only between different sets of dimers rather than between the two protomers within a dimer (Weng JH et al. 2015). Glycerol-gradient ultracentrifugation analysis revealed that a very small amount of TIFA formed oligomers and only these oligomeric forms of TIFA were able to activate IKK in vitro (Ea CK et al. 2004). Mutations in the FHA domain caused a shift in the distribution of the molecular sizes of TIFA toward the middle of the gradient, but none of the fractions containing TIFA-FHA mutant was able to activate IKK (Ea CK et al. 2004). Homo-oligomerization of TIFA was also observed when glutathione S-transferase (GST)- tagged TIFA or its mutants were co-expressed with FLAG-TIFA in human embryonic kidney 293T (HEK293T) cells followed by GST-pull down assay (Takatsuna H et al. 2003). TIFA aggregation was measured by clear-native PAGE (CN-PAGE) in 1XFLAG-TIFA expressing HEK293T cells infected with Salmonella for 6 hr (Gaudet RG et al. 2017). ALPK1 depletion completely prevented the formation of TIFA oligomers after Shigella flexneri infection in HeLa cells (Milivojevic M et al. 2017). TIFA oligomerization was restored by overexpressing a siRNA-resistant full length ALPK1 construct. In contrast, overexpressing a construct deleted of the kinase domain of ALPK1 failed to do so, showing that the kinase domain of ALPK1 is essential for the regulation of TIFA oligomerization (Milivojevic M et al. 2017).
Inputs: 3 ALPK1:ADP-heptose:p-T9-TIFA dimer
Outputs: ALPK1:ADP-heptose:p-T9-TIFA oligomer
Location: cytosol
Where:
  ALPK1:ADP-heptose:p-T9-TIFA oligomer = complex of 3 p-T9-TIFA:p-T9-TIFA, 3 ALPK1:ADP heptose
References, PMID: 12566447, 15492226, 26068852, 28514661, 12716058, 28811347, 30455202, 28222186, 28877472, 26389808, 30111836
Followed by: step 5

Step 5. ALPK1:ADP-heptose:TIFA oligomer recruits TRAF6
A fluorescence-activated cell sorting (FACS)-based, genome-wide CRISPR-Cas9 screen on a HEK293T NF-κB reporter cell line identified alpha protein kinase 1 (ALPK1), tumor necrosis factor (TNF-α) receptor-associated factor (TRAF)-interacting protein with the forkhead-associated domain (TIFA) and TRAF6 as mediators of NF-kB activation induced by bacterial ADP L-glycero-β-d-manno-heptose (ADP-heptose) or by Yersinia pseudotuberculosis (Y. pseudotuberculosis) (Zhou P et al. 2018). ADP-heptose is metabolic intermediate in the lipopolysaccharide (LPS) biosynthesis, which is present in all Gram-negative and some Gram-positive bacteria (Tang W et a. 2018). ADP-heptose stimulated coimmunoprecipitation of TIFA with ALPK1 and TRAF6 in HEK293T cells (Zhou P et al. 2018). The co-localization of both proteins was visualized in Shigella flexneri (S. flexneri)-infected HeLa cells co-transfected with TIFA-myc and TRAF6-Flag cDNA constructs (Milivojevic M et al. 2017). The same result was obtained upon infection of human epithelial colorectal adenocarcinoma Caco-2 cells. The interaction between TIFA and TRAF6 was further confirmed by co-immunoprecipitation assay in HeLa cells co-transfected with TIFA-myc and TRAF6-Flag cDNA constructs (Milivojevic M et al. 2017). The E178A TIFA mutant was unable to bind TRAF6 suggesting that TRAF6 activation was dependent on the TRAF6 binding motif of TIFA (Milivojevic M et al. 2017). Finally, structural studies further support the interaction between TIFA and TRAF6 (Huang WC et al. 2019). Small interfering RNA (siRNA) oligonucleotides targeting Ubc13, TRAF6, or TRAF2 strongly inhibited TIFA-mediated NF-κB activation upon the expression of these genes in HEK293 cells transfected with TIFA expression vector and a luciferase reporter gene thus suggesting that Ubc13, TRAF2, and TRAF6 are required for TIFA-mediated NF-κB activation in living cells (Ea CK et al. 2004). Further, analysis of the molecular sizes by glycerol-gradient ultracentrifugation showed that only the high-molecular-weight forms of TIFA co-sedimented with TRAF6, suggesting that oligomerization of TIFA greatly enhances its ability to bind to TRAF6 (Ea CK et al. 2004). The TIFA mutant that did not bind to TRAF6 was also unable to induce TRAF6 oligomerization (Ea CK et al. 2004). In vitro ubiquitination assay in the presence of E1, Ubc13-Uev1A, purified endogenous TRAF6, Ub, and ATP showed that TIFA enhanced the Ub ligase activity of TRAF6 (Ea CK et al. 2004). ALPK1 kinase activity was found to control TIFA oligomerization and TRAF6 activation in response to the invasive bacteria Y. pseudotuberculosis, S. flexneri and Salmonella typhimurium as well as to the extracellular pathogen Neisseria meningitidis (Milivojevic M et al. 2017; Zhou P et al. 2018). Thus, ALPK1 induces TIFA oligomerization upon bacterial infection (Zhou P et al. 2018; Milivojevic M et al. 2017). The oligomerized forms of TIFA bind to TRAF6 and promote TRAF6 oligomerization (Ea CK et al. 2004). As a result, the TRAF6 Ub ligase is activated to catalyze K63-linked polyubiquitination in conjunction with the Ubc13-Uev1A E2 complex (Ea CK et al. 2004). Activated TRAF6 promotes polyubiquitin-mediated activation of the protein kinase TAK1 (MAP3K7) complex (Ea CK et al. 2004). TAK1 is then phosphorylates IkB kinase (IKK) at key serine residues within the activation loop, thereby activating IKK complex (Israël A 2010).
Inputs: ALPK1:ADP-heptose:p-T9-TIFA oligomer + TRAF6
Outputs: ALPK1:ADP-heptose:p-T9-TIFA oligomer:TRAF6
Location: cytosol
Where:
  ALPK1:ADP-heptose:p-T9-TIFA oligomer:TRAF6 = complex of ALPK1:ADP-heptose:p-T9-TIFA oligomer, TRAF6
References, PMID: 15492226, 30378729, 28222186, 20300203, 30111836, 29483275
Followed by: step 6

Step 6. TRAF6 oligomerizes within the ALPK1:ADP-heptose:TIFA oligomer complex
Tumor necrosis factor (TNF) receptor-associated factor 6 (TRAF6) is a RING domain Ub ligase (E3), which, in conjunction with Ubc13-Uev1A, catalyzes K63-linked polyubiquitination that is required for activation of transforming growth factor β-activated kinase (TAK1 or MAP3K7) and IκB kinase (IKK). TRAF6 is activated downstream of alpha-protein kinase 1 (ALPK1) by binding to TRAF-interacting protein with FHA domain (TIFA) (Milivojevic M et al. 2017; Zhou P et al. 2018). TIFA recruits TRAF6 via a consensus TRAF6-binding motif of TIFA. Glycerol-gradient ultracentrifugation showed that only the high-molecular-weight forms of TIFA co-sedimented with TRAF6, suggesting that oligomerization of TIFA greatly enhanced its ability to bind to TRAF6 (Ea CK et al. 2004). In vitro ubiquitination assay in the presence of E1, Ubc13-Uev1A, purified endogenous TRAF6, Ub, and ATP showed that TIFA enhanced the Ub ligase activity of TRAF6 (Ea CK et al. 2004). Incubation of TRAF6 with wild-type or mutant TIFA proteins followed by gel-filtration chromatography showed that TIFA protein led to oligomerization of TRAF6, which eluted from the gel filtration column in the void volume (>700 kDa) (Ea CK et al. 2004). Importantly, these high-molecular-weight forms of TRAF6 displayed greatly increased Ub ligase activity as compared with TRAF6 of lower-molecular-weight species, despite a similar amount of TRAF6 protein in these fractions. Moreover, only the fraction with significantly higher Ub ligase activity of TRAF6 was able to activate IKK (Ea CK et al. 2004). The TIFA mutant that did not bind to TRAF6 was also unable to induce TRAF6 oligomerization (Ea CK et al. 2004). Cell fractionation and immunoblot analysis also suggest that TRAF6 forms oligomers in a TIFA-dependent manner in HEK293T cells in response to Shigella flexneri infection (Gaudet RG et al. 2017). Thus, upon bacterial infection such as Yersinia pseudotuberculosis, Shigella flexneri, Salmonella typhimurium or Neisseria meningitidis ALPK1 kinase activity induces TIFA oligomerization (Milivojevic M et al. 2017; Zhou P et al. 2018). The oligomerized forms of TIFA bind to TRAF6 and promote TRAF6 oligomerization (Ea CK et al. 2004). As a result, the TRAF6 Ub-ligase is activated to catalyze K63-linked polyubiquitination in conjunction with the Ubc13-Uev1A E2 complex (Ea CK et al. 2004). Activated TRAF6 promotes polyubiquitin-mediated activation the protein kinase TAK1 (MAP3K7) complex (Ea CK et al. 2004). Activated TAK1 (MAP3K7) in turn phosphorylates IkB kinase (IKK) at key serine residues within the activation loop, thereby activating IKK complex (Israël A 2010).
Inputs: ALPK1:ADP-heptose:p-T9-TIFA oligomer:TRAF6 + 2 TRAF6
Outputs: ALPK1:ADP-heptose:p-T9-TIFA oligomer:TRAF6 oligomer
Location: cytosol
Where:
  ALPK1:ADP-heptose:p-T9-TIFA oligomer:TRAF6 oligomer = complex of ALPK1:ADP-heptose:p-T9-TIFA oligomer, 3 TRAF6
References, PMID: 15492226, 28514661, 28222186, 20300203, 26389808, 30111836
Followed by: step 7

Step 7. Auto ubiquitination of TRAF6 bound to ALPK1:ADP-heptose:TIFA oligomer
TNF Receptor Associated Factor 6 (TRAF6) possesses ubiquitin ligase activity and undergoes K-63-linked auto-ubiquitination after its oligomerization. In the first step, ubiquitin is activated by an E1 ubiquitin activating enzyme. The activated ubiquitin is transferred to a E2 conjugating enzyme (a heterodimer of proteins Ubc13 and Uev1A) forming the E2-Ub thioester. Finally, in the presence of ubiquitin-protein ligase E3 (TRAF6, a RING-domain E3), ubiquitin is attached to the target protein (TRAF6 on residue Lysine 124) through an isopeptide bond between the C-terminus of ubiquitin and the epsilon-amino group of a lysine residue in the target protein. In contrast to K-48-linked ubiquitination that leads to the proteosomal degradation of the target protein, K-63-linked polyubiquitin chains act as a scaffold to assemble protein kinase complexes and mediate their activation through proteosome-independent mechanisms. This K63 polyubiquitinated TRAF6 activates the TAK1 kinase complex.
Inputs: ALPK1:ADP-heptose:p-T9-TIFA oligomer:TRAF6 oligomer + 9 ubiquitin
Outputs: ALPK1:ADP-heptose:p-T9-TIFA oligomer:K63-linked pUb-TRAF6 oligomer
Location: cytosol
Catalysed by: ALPK1:ADP-heptose:p-T9-TIFA oligomer:TRAF6 oligomer, ubiquitin-protein transferase activity (active unit: TRAF6) (EC 6.3.2.19)
Where:
  ubiquitin = any of RPS27A(1-76), UBA52(1-76), UBB(1-76), UBB(77-152), UBB(153-228), UBC(1-76), UBC(77-152), UBC(153-228), UBC(229-304), UBC(305-380), UBC(381-456), UBC(457-532), UBC(533-608), UBC(609-684)
  ALPK1:ADP-heptose:p-T9-TIFA oligomer:K63-linked pUb-TRAF6 oligomer = complex of 3 K63polyUb-TRAF6, ALPK1:ADP-heptose:p-T9-TIFA oligomer
  K63polyUb-TRAF6: with ubiquitinylated lysine at 124
References, PMID: 17135271
Followed by: step 8

Step 8. Activated TRAF6 synthesizes unanchored polyubiquitin chains upon ALPK1:ADP-heptose stimulation
E3 ubiquitin ligase TRAF6 generates free K63 -linked polyubiquitin chains that non-covalently associate with ubiquitin receptors of TAB2/TAB3 regulatory proteins of the TAK1 complex, leading to the activation of the TAK1 kinase.
Inputs: ubiquitin
Outputs: K63polyUb
Location: cytosol
Catalysed by: ALPK1:ADP-heptose:p-T9-TIFA oligomer:K63-linked pUb-TRAF6 oligomer, ubiquitin-protein transferase activity (active unit: K63polyUb-TRAF6) (EC 6.3.2.19)
References, PMID: 19675569
Followed by: step 9

Step 9. ALPK1:ADP-heptose:p-T9-TIFA oligomer:K63pUb-TRAF6 oligomer recruits MAP3K7 (TAK1)
TAK1-binding protein 2 (TAB2) and/or TAB3, as part of a complex that also contains TAK1 (MAP3K7) and TAB1, binds polyubiquitinated TRAF6. The TAB2 and TAB3 regulatory subunits of the TAK1 complex contain C-terminal Npl4 zinc finger (NZF) motifs that recognize Lys63-pUb chains (Kanayama et al. 2004). The recognition mechanism is specific for Lys63-linked ubiquitin chains (Kulathu Y et al 2009). TAK1 can be activated by unattached Lys63-polyubiquitinated chains when TRAF6 has no detectable polyubiquitination (Xia et al. 2009) and thus the synthesis of these chains by TRAF6 may be the signal transduction mechanism. This binding leads to autophosphorylation and activation of TAK1.
Inputs: 2 TAB1:TAB2,TAB3:TAK1 + 2 K63polyUb + ALPK1:ADP-heptose:p-T9-TIFA oligomer:K63-linked pUb-TRAF6 oligomer
Outputs: ALPK1:ADP-heptose:p-T9-TIFA:polyUb-TRAF6:TAK1:TAB1:TAB2/TAB3: free polyUb chain
Location: cytosol
Where:
  TAB1:TAB2,TAB3:TAK1 = complex of TAB2,TAB3, TAB1, MAP3K7
  TAB2,TAB3 = any of TAB2, TAB3
  ALPK1:ADP-heptose:p-T9-TIFA:polyUb-TRAF6:TAK1:TAB1:TAB2/TAB3: free polyUb chain = complex of 2 TAB2,TAB3, 2 TAB1, ALPK1:ADP-heptose:p-T9-TIFA oligomer:K63-linked pUb-TRAF6 oligomer, 2 K63polyUb, 2 MAP3K7
References, PMID: 19675569, 17496917, 15327770, 19935683
Followed by: step 10

Step 10. Auto phosphorylation of TAK1 within the ALPK1:ADP-heptose:p-T9-TIFA:pUb-TRAF6: free K63 pUb:TAB1:TAB2/TAB3 :MAP3K7 complex
The TAK1 complex consists of transforming growth factor-beta (TGFB)-activated kinase (TAK1 or MAP3K7), TAK1-binding protein 1 (TAB1), TAB2 and TAB3. TAK1 requires TAB1 for its kinase activity (Shibuya et al. 1996, Sakurai et al. 2000). TAB1 promotes TAK1 autophosphorylation at the kinase activation lobe, probably through an allosteric mechanism (Brown et al. 2005, Ono et al. 2001). The TAK1 complex is regulated by polyubiquitination. Binding of TAB2 and TAB3 to Lys63-linked polyubiquitin chains leads to the activation of TAK1 by an uncertain mechanism. Binding of multiple TAK1 complexes to the same polyubiquitin chain may promote oligomerization of TAK1, facilitating TAK1 autophosphorylation and subsequent activation of its kinase activity (Kishimoto et al. 2000). The binding of TAB2/3 to polyubiquitinated TRAF6 may facilitate polyubiquitination of TAB2/3 by TRAF6 (Ishitani et al. 2003), which might result in conformational changes within the TAK1 complex that lead to TAK1 activation. Another possibility is that TAB2/3 may recruit the IKK complex by binding to ubiquitinated NEMO; polyubiquitin chains may function as a scaffold for higher-order signaling complexes that allow interaction between TAK1 and IKK (Kanayama et al. 2004). TAB1 promotes TAK1 autophosphorylation at the kinase activation lobe, probably through an allosteric mechanism (Brown et al. 2005, Ono et al. 2001).
Inputs: 4 ATP + ALPK1:ADP-heptose:p-T9-TIFA:polyUb-TRAF6:TAK1:TAB1:TAB2/TAB3: free polyUb chain
Outputs: 4 ADP + ALPK1:ADP-heptose:p-T9-TIFA:polyUb-TRAF6:p-T184,T187-TAK1:TAB1:TAB2/TAB3: free polyUb chain
Location: cytosol
Catalysed by: ALPK1:ADP-heptose:p-T9-TIFA:polyUb-TRAF6:TAK1:TAB1:TAB2/TAB3: free polyUb chain, MAP kinase kinase kinase kinase activity (active unit: MAP3K7) (EC 2.7.11)
Where:
  ALPK1:ADP-heptose:p-T9-TIFA:polyUb-TRAF6:p-T184,T187-TAK1:TAB1:TAB2/TAB3: free polyUb chain = complex of 2 TAB2,TAB3, 2 TAB1, ALPK1:ADP-heptose:p-T9-TIFA oligomer:K63-linked pUb-TRAF6 oligomer, 2 K63polyUb, 2 p-T184,T187-MAP3K7
  p-T184,T187-MAP3K7: with O-phospho-L-threonine at 184, O-phospho-L-threonine at 187
References, PMID: 11323434, 16260493, 8638164, 15327770, 10838074, 16289117, 16186825, 10702308, 14633987
Leads on, in another pathway, to: Activated TAK1 mediates phosphorylation of the IKK Complex (in SARS-CoV-2 activates/modulates innate and adaptive immune responses)

Members (11): ALPK1, MAP3K7, RPS27A, TAB1, TAB2, TAB3, TIFA, TRAF6, UBA52, UBB, UBC